Organism: Pseudomonas aeruginosa PAO1
Location: Cytoplasmic
General function: RNA metabolic process, metabolic process
Specific function: methyltransferase activity

## Gene Ontology
Function: methyltransferase activity
Process: RNA metabolic process; metabolic process

Protein: rRNA methyltransferase (rrmA, PA1161)